Zfy2 (MGI:MGI:99213)
GO-CAM causal activity model. Organism: Mus musculus.

Annotated activities:
- Zfy2 acts causally upstream of or within meiotic recombination checkpoint signaling [direct assay: PMID 27742779]
- Zfy2 acts causally upstream of or within spermatid development [direct assay: PMID 26719889]
- Zfy2 acts causally upstream of or within spermatogenesis [direct assay: PMID 27742779]
- Zfy2 acts causally upstream of or within dosage compensation by inactivation of X chromosome [direct assay: PMID 27742779]